m6A Effectors: Writers, Erasers, and Readers

Organism: Plasmodium falciparum 3D7
Source: Malaria Parasite Metabolic Pathways (MPMP)

Category: Genetic Information Processing > Transcription - RNA modification and degradation

Roles in the map and the genes that fill them:
- ALKBH5: PF3D7_1335300 (reticulocyte binding protein 2 homologue b, ALKBH5)
- FMR1: PF3D7_1011800 (PRE-binding protein)
- FTO (EC 2.3.1.181): PF3D7_0823600 (lipoate-protein ligase B, FTO)
- HAKAI: PF3D7_0315800 (zinc finger protein, putative, HAKAI)
- HNRNPA2B1: PF3D7_1002400 (transformer-2 protein homolog beta, putative)
- HNRNPC/G: PF3D7_1004400 (RNA-binding protein, putative)
- IGF2BP1-3: PF3D7_1415300 (RNA-binding protein Nova-1, putative)
- METTL14 (EC 2.1.1.62): PF3D7_1235500 (mRNA methyltransferase, putative, METTL14)
- METTL16: PF3D7_1411700 (methyltransferase METTL16)
- METTL3 (EC 2.1.1.62): PF3D7_0729500 (n6-adenosine-methyltransferase mt-a70; METTL3)
- RBM15: PF3D7_0723900 (RNA-binding protein, putative, RBM15)
- VIRMA (EC 2.7.1.68): PF3D7_1010400 (morn repeat protein, putative, VIRMA)
- WTAP: PF3D7_1230800 (pre-mRNA-splicing regulator, putative, WTAP)
- YTH: PF3D7_0309800 (YTH domain-containing protein 2, putative)
- YTH.1: PF3D7_1419900 (YTH domain-containing protein 1, putative, YTH1)
- ZC4H13: PF3D7_0305100 (conserved Plasmodium protein, unknown function; ZC4H13)
